MNXR121435: reaction in the MetaNetX namespace

Reaction: (10bR,4aS)-noroxomaritidine (MNXM162595) + H(+) (MNXM1) + NADPH (MNXM738702) = (10bR,4aS)-oxomaritidine (MNXM163934) + NADP(+) (MNXM5)
Mass and charge balanced.
EC numbers: 1.3.1

The same reaction in each source database:
- MetaCyc RXN-18138: (10bR,4aS)-oxomaritinamine + NADP+ <= (4aS,10bR)-noroxomaritidine + NADPH + H+
- Rhea 63196: (10bR,4aS)-noroxomaritidine + NADPH + H(+) = (10bR,4aS)-oxomaritidine + NADP(+)
- ModelSEED rxn41895: NADP + (10bR,4aS)-oxomaritinamine = NADPH + H+ + (4aS,10bR)-noroxomaritidine
